Paraoxon
Electrophorus electricus, Comparative Toxicogenomics Database, MeSH D010261

Paraoxon results in decreased activity of protein:
- ACHE (PMID 1909249)

Interactions in context:
- 1-(4-hydroxyiminomethylpyridinium)-3-(carbamoylpyridinium) propane dibromide inhibits the reaction [Paraoxon results in decreased activity of ACHE protein] (PMID 24065055)
- 1-(4-hydroxyiminomethylpyridinium)-4-(4-carbamoylpyridinium)butane inhibits the reaction [Paraoxon results in decreased activity of ACHE protein] (PMID 24065055)
- Obidoxime Chloride inhibits the reaction [Paraoxon results in decreased activity of ACHE protein] (PMID 24065055, 24345352)
- Oximes analog inhibits the reaction [Paraoxon results in decreased activity of ACHE protein] (PMID 24345352)
- Paraoxon inhibits the reaction [ACHE protein results in increased hydrolysis of Acetylthiocholine analog] (PMID 21600321)
- pralidoxime inhibits the reaction [Paraoxon inhibits the reaction [ACHE protein results in increased hydrolysis of Acetylthiocholine analog]] (PMID 21600321)
- pralidoxime inhibits the reaction [Paraoxon results in decreased activity of ACHE protein] (PMID 24065055, 24345352, 31872761)
- Trimedoxime inhibits the reaction [Paraoxon inhibits the reaction [ACHE protein results in increased hydrolysis of Acetylthiocholine analog]] (PMID 21600321)
- Trimedoxime inhibits the reaction [Paraoxon results in decreased activity of ACHE protein] (PMID 24065055, 24345352)
